MNXR200002: reaction in the MetaNetX namespace

Reaction: CO2 (MNXM13) + (4S)-4-amino-3-oxododecanoyl-[L-seryl-carrier protein ClbE] (MNXM1562645) + a soluble [acyl-carrier protein] (MNXM740695) = (2S)-2-aminodecanoyl-[L-seryl-carrier protein ClbE] (MNXM1562595) + H(+) (MNXM1) + a malonyl-[acp] (MNXM731939)
Mass and charge balanced.
Compounds:
- CO2 (MNXM13; chebi:16526), CO2, charge 0, SMILES O=C=O
- (4S)-4-amino-3-oxododecanoyl-[L-seryl-carrier protein ClbE] (MNXM1562645; metacycM:4-amino-3-oxododecanoyl-ClbE), C26H47N4O10PS*2, charge 0, SMILES [*]N[C@@H](COP(=O)([O-])OCC(C)(C)[C@@H](O)C(=O)NCCC(=O)NCCSC(=O)CC(=O)[C@@H]([NH3+])CCCCCCCC)C([*])=O
- a soluble [acyl-carrier protein] (MNXM740695; metacycM:ACP), C14H25N3O8PS*2, charge -1, SMILES [*]N[C@@H](COP(=O)([O-])OCC(C)(C)[C@@H](O)C(=O)NCCC(=O)NCCS)C([*])=O
- (2S)-2-aminodecanoyl-[L-seryl-carrier protein ClbE] (MNXM1562595; metacycM:2-Aminodecanoyl-ClbE), C24H45N4O9PS*2, charge 0, SMILES [*]N[C@@H](COP(=O)([O-])OCC(C)(C)[C@@H](O)C(=O)NCCC(=O)NCCSC(=O)[C@@H]([NH3+])CCCCCCCC)C([*])=O
- H(+) (MNXM1; mnx:PROTON), H, charge 1, SMILES [H+]
- a malonyl-[acp] (MNXM731939; metacycM:MALONYL-ACP), C17H26N3O11PS*2, charge -2, SMILES [*]N[C@@H](COP(=O)([O-])OCC(C)(C)[C@@H](O)C(=O)NCCC(=O)NCCSC(=O)CC(=O)[O-])C([*])=O

The same reaction in each source database:
- MetaCyc RXN-23366: a malonyl-[acp] + (2S)-2-aminodecanoyl-[L-seryl-carrier protein ClbE] + H+ => (4S)-4-amino-3-oxododecanoyl-[L-seryl-carrier protein ClbE] + CO2 + a soluble [acyl-carrier protein]
